enabled by ARP9 Scer
Organism: Saccharomyces cerevisiae S288C
Type: Gene Ontology causal activity model

Activities:
1. structural molecule activity, enabled by ARP9 [mutant phenotype: PMID 12183366]
   input: CPX-1150 [PMID 12183366]; CPX-1889 [PMID 12183366]; CPX-1888 [PMID 12183366]
   part of: chromatin remodeling [PMID 12183366]

Gene products: ARP9, CPX-1150, CPX-1888, CPX-1889